Reaction: NAD+ + (R)-Mandelate <-> NADH + H+ + alpha-Oxo-benzeneacetic acid (SABIO-RK)

Enterococcus faecalis: Acting on the CH-OH group of donors (EC 1.1). Source: Two forms of NAD-dependent D-mandelate dehydrogenase in Enterococcus faecalis IAM 10071 (PMID 11823242).
  NAD+ + (R)-Mandelate => alpha-Oxo-benzeneacetic acid + H+ + NADH; pH 7.5, 30 °C; Vmax 0.0006167 katal g^-1, Vmax/Km((R)-Mandelate) 0.1283 katal M^-1 g^-1, concentration(NADH) 0.0001 M, Km((R)-Mandelate) 0.0048 M
  NAD+ + (R)-Mandelate => alpha-Oxo-benzeneacetic acid + NADH + H+; pH 7.5, 30 °C; Km((R)-Mandelate) 0.00076 M, Vmax/Km((R)-Mandelate) 0.5 katal M^-1 g^-1, concentration(NADH) 0.0001 M, Vmax 0.0003833 katal g^-1
Enterococcus faecalis: (R)-2-hydroxyacid dehydrogenase (EC 1.1.1.272). Source: A new family of D-2-hydroxyacid dehydrogenases that comprises D-mandelate dehydrogenases and 2-ketopantoate reductases (PMID 18391442).
  H+ + NADH + alpha-Oxo-benzeneacetic acid => (R)-Mandelate + NAD+; rate law Michaelis-Menten; recombinant; pH 7.5, 30 °C; Km(alpha-Oxo-benzeneacetic acid) 0.00025 M, Vmax/Km(alpha-Oxo-benzeneacetic acid) 45 katal M^-1 g^-1, Vmax 0.01133 mol s^-1 g^-1
  NAD+ + (R)-Mandelate => H+ + NADH + alpha-Oxo-benzeneacetic acid; rate law Michaelis-Menten; recombinant; pH 7.5, 30 °C; Km((R)-Mandelate) 0.0009 M, Vmax/Km((R)-Mandelate) 0.06 katal M^-1 g^-1, Vmax 5.333e-05 mol s^-1 g^-1